Dexamethasone (part 27 of 41)
Homo sapiens, Comparative Toxicogenomics Database, MeSH D003907

- [INS protein co-treated with Dexamethasone co-treated with 1-Methyl-3-isobutylxanthine co-treated with Indomethacin co-treated with bisphenol F] results in increased expression of NDUFS6 mRNA (PMID 28628672)
- [INS protein co-treated with Dexamethasone co-treated with 1-Methyl-3-isobutylxanthine co-treated with Indomethacin co-treated with bisphenol F] results in increased expression of NEDD8 mRNA (PMID 28628672)
- [INS protein co-treated with Dexamethasone co-treated with 1-Methyl-3-isobutylxanthine co-treated with Indomethacin co-treated with bisphenol F] results in increased expression of NFIA mRNA (PMID 28628672)
- [INS protein co-treated with Dexamethasone co-treated with 1-Methyl-3-isobutylxanthine co-treated with Indomethacin co-treated with bisphenol F] results in increased expression of NFKBIA mRNA (PMID 28628672)
- [INS protein co-treated with Dexamethasone co-treated with 1-Methyl-3-isobutylxanthine co-treated with Indomethacin co-treated with bisphenol F] results in increased expression of NFKBIB mRNA (PMID 28628672)
- [INS protein co-treated with Dexamethasone co-treated with 1-Methyl-3-isobutylxanthine co-treated with Indomethacin co-treated with bisphenol F] results in increased expression of NME3 mRNA (PMID 28628672)
- [INS protein co-treated with Dexamethasone co-treated with 1-Methyl-3-isobutylxanthine co-treated with Indomethacin co-treated with bisphenol F] results in increased expression of NOC2L mRNA (PMID 28628672)
- [INS protein co-treated with Dexamethasone co-treated with 1-Methyl-3-isobutylxanthine co-treated with Indomethacin co-treated with bisphenol F] results in increased expression of NONO mRNA (PMID 28628672)
- [INS protein co-treated with Dexamethasone co-treated with 1-Methyl-3-isobutylxanthine co-treated with Indomethacin co-treated with bisphenol F] results in increased expression of NPEPPS mRNA (PMID 28628672)
- [INS protein co-treated with Dexamethasone co-treated with 1-Methyl-3-isobutylxanthine co-treated with Indomethacin co-treated with bisphenol F] results in increased expression of NPR2 mRNA (PMID 28628672)
- [INS protein co-treated with Dexamethasone co-treated with 1-Methyl-3-isobutylxanthine co-treated with Indomethacin co-treated with bisphenol F] results in increased expression of NPTN mRNA (PMID 28628672)
- [INS protein co-treated with Dexamethasone co-treated with 1-Methyl-3-isobutylxanthine co-treated with Indomethacin co-treated with bisphenol F] results in increased expression of NPY4R mRNA (PMID 28628672)
- [INS protein co-treated with Dexamethasone co-treated with 1-Methyl-3-isobutylxanthine co-treated with Indomethacin co-treated with bisphenol F] results in increased expression of NRSN2 mRNA (PMID 28628672)
- [INS protein co-treated with Dexamethasone co-treated with 1-Methyl-3-isobutylxanthine co-treated with Indomethacin co-treated with bisphenol F] results in increased expression of NSD3 mRNA (PMID 28628672)
- [INS protein co-treated with Dexamethasone co-treated with 1-Methyl-3-isobutylxanthine co-treated with Indomethacin co-treated with bisphenol F] results in increased expression of NTHL1 mRNA (PMID 28628672)
- [INS protein co-treated with Dexamethasone co-treated with 1-Methyl-3-isobutylxanthine co-treated with Indomethacin co-treated with bisphenol F] results in increased expression of NTN1 mRNA (PMID 28628672)
- [INS protein co-treated with Dexamethasone co-treated with 1-Methyl-3-isobutylxanthine co-treated with Indomethacin co-treated with bisphenol F] results in increased expression of NTRK2 mRNA (PMID 28628672)
- [INS protein co-treated with Dexamethasone co-treated with 1-Methyl-3-isobutylxanthine co-treated with Indomethacin co-treated with bisphenol F] results in increased expression of NUDT3 mRNA (PMID 28628672)
- [INS protein co-treated with Dexamethasone co-treated with 1-Methyl-3-isobutylxanthine co-treated with Indomethacin co-treated with bisphenol F] results in increased expression of NUDT4 mRNA (PMID 28628672)
- [INS protein co-treated with Dexamethasone co-treated with 1-Methyl-3-isobutylxanthine co-treated with Indomethacin co-treated with bisphenol F] results in increased expression of NUP50 mRNA (PMID 28628672)
- [INS protein co-treated with Dexamethasone co-treated with 1-Methyl-3-isobutylxanthine co-treated with Indomethacin co-treated with bisphenol F] results in increased expression of NUP98 mRNA (PMID 28628672)
- [INS protein co-treated with Dexamethasone co-treated with 1-Methyl-3-isobutylxanthine co-treated with Indomethacin co-treated with bisphenol F] results in increased expression of OIP5-AS1 mRNA (PMID 28628672)
- [INS protein co-treated with Dexamethasone co-treated with 1-Methyl-3-isobutylxanthine co-treated with Indomethacin co-treated with bisphenol F] results in increased expression of OLFML1 mRNA (PMID 28628672)
- [INS protein co-treated with Dexamethasone co-treated with 1-Methyl-3-isobutylxanthine co-treated with Indomethacin co-treated with bisphenol F] results in increased expression of OLFML3 mRNA (PMID 28628672)
- [INS protein co-treated with Dexamethasone co-treated with 1-Methyl-3-isobutylxanthine co-treated with Indomethacin co-treated with bisphenol F] results in increased expression of OR7E13P mRNA (PMID 28628672)
- [INS protein co-treated with Dexamethasone co-treated with 1-Methyl-3-isobutylxanthine co-treated with Indomethacin co-treated with bisphenol F] results in increased expression of ORAI1 mRNA (PMID 28628672)
- [INS protein co-treated with Dexamethasone co-treated with 1-Methyl-3-isobutylxanthine co-treated with Indomethacin co-treated with bisphenol F] results in increased expression of OSER1 mRNA (PMID 28628672)
- [INS protein co-treated with Dexamethasone co-treated with 1-Methyl-3-isobutylxanthine co-treated with Indomethacin co-treated with bisphenol F] results in increased expression of OST4 mRNA (PMID 28628672)
- [INS protein co-treated with Dexamethasone co-treated with 1-Methyl-3-isobutylxanthine co-treated with Indomethacin co-treated with bisphenol F] results in increased expression of OTUB2 mRNA (PMID 28628672)
- [INS protein co-treated with Dexamethasone co-treated with 1-Methyl-3-isobutylxanthine co-treated with Indomethacin co-treated with bisphenol F] results in increased expression of PAIP2B mRNA (PMID 28628672)
- [INS protein co-treated with Dexamethasone co-treated with 1-Methyl-3-isobutylxanthine co-treated with Indomethacin co-treated with bisphenol F] results in increased expression of PALD1 mRNA (PMID 28628672)
- [INS protein co-treated with Dexamethasone co-treated with 1-Methyl-3-isobutylxanthine co-treated with Indomethacin co-treated with bisphenol F] results in increased expression of PAPOLG mRNA (PMID 28628672)
- [INS protein co-treated with Dexamethasone co-treated with 1-Methyl-3-isobutylxanthine co-treated with Indomethacin co-treated with bisphenol F] results in increased expression of PARN mRNA (PMID 28628672)
- [INS protein co-treated with Dexamethasone co-treated with 1-Methyl-3-isobutylxanthine co-treated with Indomethacin co-treated with bisphenol F] results in increased expression of PAX7 mRNA (PMID 28628672)
- [INS protein co-treated with Dexamethasone co-treated with 1-Methyl-3-isobutylxanthine co-treated with Indomethacin co-treated with bisphenol F] results in increased expression of PAXX mRNA (PMID 28628672)
- [INS protein co-treated with Dexamethasone co-treated with 1-Methyl-3-isobutylxanthine co-treated with Indomethacin co-treated with bisphenol F] results in increased expression of PBX3 mRNA (PMID 28628672)
- [INS protein co-treated with Dexamethasone co-treated with 1-Methyl-3-isobutylxanthine co-treated with Indomethacin co-treated with bisphenol F] results in increased expression of PDCL mRNA (PMID 28628672)
- [INS protein co-treated with Dexamethasone co-treated with 1-Methyl-3-isobutylxanthine co-treated with Indomethacin co-treated with bisphenol F] results in increased expression of PDGFA mRNA (PMID 28628672)
- [INS protein co-treated with Dexamethasone co-treated with 1-Methyl-3-isobutylxanthine co-treated with Indomethacin co-treated with bisphenol F] results in increased expression of PDGFRA mRNA (PMID 28628672)
- [INS protein co-treated with Dexamethasone co-treated with 1-Methyl-3-isobutylxanthine co-treated with Indomethacin co-treated with bisphenol F] results in increased expression of PDIA4 mRNA (PMID 28628672)
- [INS protein co-treated with Dexamethasone co-treated with 1-Methyl-3-isobutylxanthine co-treated with Indomethacin co-treated with bisphenol F] results in increased expression of PDLIM1 mRNA (PMID 28628672)
- [INS protein co-treated with Dexamethasone co-treated with 1-Methyl-3-isobutylxanthine co-treated with Indomethacin co-treated with bisphenol F] results in increased expression of PDPN mRNA (PMID 28628672)
- [INS protein co-treated with Dexamethasone co-treated with 1-Methyl-3-isobutylxanthine co-treated with Indomethacin co-treated with bisphenol F] results in increased expression of PEA15 mRNA (PMID 28628672)
- [INS protein co-treated with Dexamethasone co-treated with 1-Methyl-3-isobutylxanthine co-treated with Indomethacin co-treated with bisphenol F] results in increased expression of PEX13 mRNA (PMID 28628672)
- [INS protein co-treated with Dexamethasone co-treated with 1-Methyl-3-isobutylxanthine co-treated with Indomethacin co-treated with bisphenol F] results in increased expression of PFDN2 mRNA (PMID 28628672)
- [INS protein co-treated with Dexamethasone co-treated with 1-Methyl-3-isobutylxanthine co-treated with Indomethacin co-treated with bisphenol F] results in increased expression of PHF11 mRNA (PMID 28628672)
- [INS protein co-treated with Dexamethasone co-treated with 1-Methyl-3-isobutylxanthine co-treated with Indomethacin co-treated with bisphenol F] results in increased expression of PHF1 mRNA (PMID 28628672)
- [INS protein co-treated with Dexamethasone co-treated with 1-Methyl-3-isobutylxanthine co-treated with Indomethacin co-treated with bisphenol F] results in increased expression of PIGG mRNA (PMID 28628672)
- [INS protein co-treated with Dexamethasone co-treated with 1-Methyl-3-isobutylxanthine co-treated with Indomethacin co-treated with bisphenol F] results in increased expression of PIGQ mRNA (PMID 28628672)
- [INS protein co-treated with Dexamethasone co-treated with 1-Methyl-3-isobutylxanthine co-treated with Indomethacin co-treated with bisphenol F] results in increased expression of PIK3C3 mRNA (PMID 28628672)
- [INS protein co-treated with Dexamethasone co-treated with 1-Methyl-3-isobutylxanthine co-treated with Indomethacin co-treated with bisphenol F] results in increased expression of PIR mRNA (PMID 28628672)
- [INS protein co-treated with Dexamethasone co-treated with 1-Methyl-3-isobutylxanthine co-treated with Indomethacin co-treated with bisphenol F] results in increased expression of PKM mRNA (PMID 28628672)
- [INS protein co-treated with Dexamethasone co-treated with 1-Methyl-3-isobutylxanthine co-treated with Indomethacin co-treated with bisphenol F] results in increased expression of PLAAT3 mRNA (PMID 28628672)
- [INS protein co-treated with Dexamethasone co-treated with 1-Methyl-3-isobutylxanthine co-treated with Indomethacin co-treated with bisphenol F] results in increased expression of PLAAT4 mRNA (PMID 28628672)
- [INS protein co-treated with Dexamethasone co-treated with 1-Methyl-3-isobutylxanthine co-treated with Indomethacin co-treated with bisphenol F] results in increased expression of PLAU mRNA (PMID 28628672)
- [INS protein co-treated with Dexamethasone co-treated with 1-Methyl-3-isobutylxanthine co-treated with Indomethacin co-treated with bisphenol F] results in increased expression of PLBD2 mRNA (PMID 28628672)
- [INS protein co-treated with Dexamethasone co-treated with 1-Methyl-3-isobutylxanthine co-treated with Indomethacin co-treated with bisphenol F] results in increased expression of PLD3 mRNA (PMID 28628672)
- [INS protein co-treated with Dexamethasone co-treated with 1-Methyl-3-isobutylxanthine co-treated with Indomethacin co-treated with bisphenol F] results in increased expression of PLEKHA5 mRNA (PMID 28628672)
- [INS protein co-treated with Dexamethasone co-treated with 1-Methyl-3-isobutylxanthine co-treated with Indomethacin co-treated with bisphenol F] results in increased expression of PLEKHF1 mRNA (PMID 28628672)
- [INS protein co-treated with Dexamethasone co-treated with 1-Methyl-3-isobutylxanthine co-treated with Indomethacin co-treated with bisphenol F] results in increased expression of PLPPR2 mRNA (PMID 28628672)
- [INS protein co-treated with Dexamethasone co-treated with 1-Methyl-3-isobutylxanthine co-treated with Indomethacin co-treated with bisphenol F] results in increased expression of PNRC2 mRNA (PMID 28628672)
- [INS protein co-treated with Dexamethasone co-treated with 1-Methyl-3-isobutylxanthine co-treated with Indomethacin co-treated with bisphenol F] results in increased expression of POGLUT1 mRNA (PMID 28628672)
- [INS protein co-treated with Dexamethasone co-treated with 1-Methyl-3-isobutylxanthine co-treated with Indomethacin co-treated with bisphenol F] results in increased expression of POGLUT2 mRNA (PMID 28628672)
- [INS protein co-treated with Dexamethasone co-treated with 1-Methyl-3-isobutylxanthine co-treated with Indomethacin co-treated with bisphenol F] results in increased expression of POGZ mRNA (PMID 28628672)
- [INS protein co-treated with Dexamethasone co-treated with 1-Methyl-3-isobutylxanthine co-treated with Indomethacin co-treated with bisphenol F] results in increased expression of POLA1 mRNA (PMID 28628672)
- [INS protein co-treated with Dexamethasone co-treated with 1-Methyl-3-isobutylxanthine co-treated with Indomethacin co-treated with bisphenol F] results in increased expression of POLD3 mRNA (PMID 28628672)
- [INS protein co-treated with Dexamethasone co-treated with 1-Methyl-3-isobutylxanthine co-treated with Indomethacin co-treated with bisphenol F] results in increased expression of POLR2I mRNA (PMID 28628672)
- [INS protein co-treated with Dexamethasone co-treated with 1-Methyl-3-isobutylxanthine co-treated with Indomethacin co-treated with bisphenol F] results in increased expression of POLR2J2 mRNA (PMID 28628672)
- [INS protein co-treated with Dexamethasone co-treated with 1-Methyl-3-isobutylxanthine co-treated with Indomethacin co-treated with bisphenol F] results in increased expression of POLR3GL mRNA (PMID 28628672)
- [INS protein co-treated with Dexamethasone co-treated with 1-Methyl-3-isobutylxanthine co-treated with Indomethacin co-treated with bisphenol F] results in increased expression of POMGNT2 mRNA (PMID 28628672)
- [INS protein co-treated with Dexamethasone co-treated with 1-Methyl-3-isobutylxanthine co-treated with Indomethacin co-treated with bisphenol F] results in increased expression of PPIC mRNA (PMID 28628672)
- [INS protein co-treated with Dexamethasone co-treated with 1-Methyl-3-isobutylxanthine co-treated with Indomethacin co-treated with bisphenol F] results in increased expression of PPM1D mRNA (PMID 28628672)
- [INS protein co-treated with Dexamethasone co-treated with 1-Methyl-3-isobutylxanthine co-treated with Indomethacin co-treated with bisphenol F] results in increased expression of PPM1M mRNA (PMID 28628672)
- [INS protein co-treated with Dexamethasone co-treated with 1-Methyl-3-isobutylxanthine co-treated with Indomethacin co-treated with bisphenol F] results in increased expression of PPP1R14B mRNA (PMID 28628672)
- [INS protein co-treated with Dexamethasone co-treated with 1-Methyl-3-isobutylxanthine co-treated with Indomethacin co-treated with bisphenol F] results in increased expression of PPP1R18 mRNA (PMID 28628672)
- [INS protein co-treated with Dexamethasone co-treated with 1-Methyl-3-isobutylxanthine co-treated with Indomethacin co-treated with bisphenol F] results in increased expression of PPP1R2 mRNA (PMID 28628672)
- [INS protein co-treated with Dexamethasone co-treated with 1-Methyl-3-isobutylxanthine co-treated with Indomethacin co-treated with bisphenol F] results in increased expression of PRDM11 mRNA (PMID 28628672)
- [INS protein co-treated with Dexamethasone co-treated with 1-Methyl-3-isobutylxanthine co-treated with Indomethacin co-treated with bisphenol F] results in increased expression of PRICKLE2 mRNA (PMID 28628672)
- [INS protein co-treated with Dexamethasone co-treated with 1-Methyl-3-isobutylxanthine co-treated with Indomethacin co-treated with bisphenol F] results in increased expression of PRIM2 mRNA (PMID 28628672)
- [INS protein co-treated with Dexamethasone co-treated with 1-Methyl-3-isobutylxanthine co-treated with Indomethacin co-treated with bisphenol F] results in increased expression of PRKG1 mRNA (PMID 28628672)
- [INS protein co-treated with Dexamethasone co-treated with 1-Methyl-3-isobutylxanthine co-treated with Indomethacin co-treated with bisphenol F] results in increased expression of PROCR mRNA (PMID 28628672)
- [INS protein co-treated with Dexamethasone co-treated with 1-Methyl-3-isobutylxanthine co-treated with Indomethacin co-treated with bisphenol F] results in increased expression of PRPF40B mRNA (PMID 28628672)
- [INS protein co-treated with Dexamethasone co-treated with 1-Methyl-3-isobutylxanthine co-treated with Indomethacin co-treated with bisphenol F] results in increased expression of PSKH1 mRNA (PMID 28628672)
- [INS protein co-treated with Dexamethasone co-treated with 1-Methyl-3-isobutylxanthine co-treated with Indomethacin co-treated with bisphenol F] results in increased expression of PSMA1 mRNA (PMID 28628672)
- [INS protein co-treated with Dexamethasone co-treated with 1-Methyl-3-isobutylxanthine co-treated with Indomethacin co-treated with bisphenol F] results in increased expression of PSMA2 mRNA (PMID 28628672)
- [INS protein co-treated with Dexamethasone co-treated with 1-Methyl-3-isobutylxanthine co-treated with Indomethacin co-treated with bisphenol F] results in increased expression of PSMB1 mRNA (PMID 28628672)
- [INS protein co-treated with Dexamethasone co-treated with 1-Methyl-3-isobutylxanthine co-treated with Indomethacin co-treated with bisphenol F] results in increased expression of PSMD7 mRNA (PMID 28628672)
- [INS protein co-treated with Dexamethasone co-treated with 1-Methyl-3-isobutylxanthine co-treated with Indomethacin co-treated with bisphenol F] results in increased expression of PTBP3 mRNA (PMID 28628672)
- [INS protein co-treated with Dexamethasone co-treated with 1-Methyl-3-isobutylxanthine co-treated with Indomethacin co-treated with bisphenol F] results in increased expression of PTEN mRNA (PMID 28628672)
- [INS protein co-treated with Dexamethasone co-treated with 1-Methyl-3-isobutylxanthine co-treated with Indomethacin co-treated with bisphenol F] results in increased expression of PTGIR mRNA (PMID 28628672)
- [INS protein co-treated with Dexamethasone co-treated with 1-Methyl-3-isobutylxanthine co-treated with Indomethacin co-treated with bisphenol F] results in increased expression of PTMA mRNA (PMID 28628672)
- [INS protein co-treated with Dexamethasone co-treated with 1-Methyl-3-isobutylxanthine co-treated with Indomethacin co-treated with bisphenol F] results in increased expression of PTPN18 mRNA (PMID 28628672)
- [INS protein co-treated with Dexamethasone co-treated with 1-Methyl-3-isobutylxanthine co-treated with Indomethacin co-treated with bisphenol F] results in increased expression of PUM2 mRNA (PMID 28628672)
- [INS protein co-treated with Dexamethasone co-treated with 1-Methyl-3-isobutylxanthine co-treated with Indomethacin co-treated with bisphenol F] results in increased expression of PUM3 mRNA (PMID 28628672)
- [INS protein co-treated with Dexamethasone co-treated with 1-Methyl-3-isobutylxanthine co-treated with Indomethacin co-treated with bisphenol F] results in increased expression of PXYLP1 mRNA (PMID 28628672)
- [INS protein co-treated with Dexamethasone co-treated with 1-Methyl-3-isobutylxanthine co-treated with Indomethacin co-treated with bisphenol F] results in increased expression of R3HDM2 mRNA (PMID 28628672)
- [INS protein co-treated with Dexamethasone co-treated with 1-Methyl-3-isobutylxanthine co-treated with Indomethacin co-treated with bisphenol F] results in increased expression of RAB4B mRNA (PMID 28628672)
- [INS protein co-treated with Dexamethasone co-treated with 1-Methyl-3-isobutylxanthine co-treated with Indomethacin co-treated with bisphenol F] results in increased expression of RAB5B mRNA (PMID 28628672)
- [INS protein co-treated with Dexamethasone co-treated with 1-Methyl-3-isobutylxanthine co-treated with Indomethacin co-treated with bisphenol F] results in increased expression of RAB6A mRNA (PMID 28628672)
- [INS protein co-treated with Dexamethasone co-treated with 1-Methyl-3-isobutylxanthine co-treated with Indomethacin co-treated with bisphenol F] results in increased expression of RABL2A mRNA (PMID 28628672)
- [INS protein co-treated with Dexamethasone co-treated with 1-Methyl-3-isobutylxanthine co-treated with Indomethacin co-treated with bisphenol F] results in increased expression of RALBP1 mRNA (PMID 28628672)
- [INS protein co-treated with Dexamethasone co-treated with 1-Methyl-3-isobutylxanthine co-treated with Indomethacin co-treated with bisphenol F] results in increased expression of RARA mRNA (PMID 28628672)
- [INS protein co-treated with Dexamethasone co-treated with 1-Methyl-3-isobutylxanthine co-treated with Indomethacin co-treated with bisphenol F] results in increased expression of RASAL1 mRNA (PMID 28628672)
- [INS protein co-treated with Dexamethasone co-treated with 1-Methyl-3-isobutylxanthine co-treated with Indomethacin co-treated with bisphenol F] results in increased expression of RASD1 mRNA (PMID 28628672)
- [INS protein co-treated with Dexamethasone co-treated with 1-Methyl-3-isobutylxanthine co-treated with Indomethacin co-treated with bisphenol F] results in increased expression of RASL11A mRNA (PMID 28628672)
- [INS protein co-treated with Dexamethasone co-treated with 1-Methyl-3-isobutylxanthine co-treated with Indomethacin co-treated with bisphenol F] results in increased expression of RASSF4 mRNA (PMID 28628672)
- [INS protein co-treated with Dexamethasone co-treated with 1-Methyl-3-isobutylxanthine co-treated with Indomethacin co-treated with bisphenol F] results in increased expression of RBBP4 mRNA (PMID 28628672)
- [INS protein co-treated with Dexamethasone co-treated with 1-Methyl-3-isobutylxanthine co-treated with Indomethacin co-treated with bisphenol F] results in increased expression of RBCK1 mRNA (PMID 28628672)
- [INS protein co-treated with Dexamethasone co-treated with 1-Methyl-3-isobutylxanthine co-treated with Indomethacin co-treated with bisphenol F] results in increased expression of RBM45 mRNA (PMID 28628672)
- [INS protein co-treated with Dexamethasone co-treated with 1-Methyl-3-isobutylxanthine co-treated with Indomethacin co-treated with bisphenol F] results in increased expression of RBPMS mRNA (PMID 28628672)
- [INS protein co-treated with Dexamethasone co-treated with 1-Methyl-3-isobutylxanthine co-treated with Indomethacin co-treated with bisphenol F] results in increased expression of RCOR3 mRNA (PMID 28628672)
- [INS protein co-treated with Dexamethasone co-treated with 1-Methyl-3-isobutylxanthine co-treated with Indomethacin co-treated with bisphenol F] results in increased expression of RECK mRNA (PMID 28628672)
- [INS protein co-treated with Dexamethasone co-treated with 1-Methyl-3-isobutylxanthine co-treated with Indomethacin co-treated with bisphenol F] results in increased expression of RETNLB mRNA (PMID 28628672)
- [INS protein co-treated with Dexamethasone co-treated with 1-Methyl-3-isobutylxanthine co-treated with Indomethacin co-treated with bisphenol F] results in increased expression of REX1BD mRNA (PMID 28628672)
- [INS protein co-treated with Dexamethasone co-treated with 1-Methyl-3-isobutylxanthine co-treated with Indomethacin co-treated with bisphenol F] results in increased expression of RFESD mRNA (PMID 28628672)
- [INS protein co-treated with Dexamethasone co-treated with 1-Methyl-3-isobutylxanthine co-treated with Indomethacin co-treated with bisphenol F] results in increased expression of RFFL mRNA (PMID 28628672)
- [INS protein co-treated with Dexamethasone co-treated with 1-Methyl-3-isobutylxanthine co-treated with Indomethacin co-treated with bisphenol F] results in increased expression of RFNG mRNA (PMID 28628672)
- [INS protein co-treated with Dexamethasone co-treated with 1-Methyl-3-isobutylxanthine co-treated with Indomethacin co-treated with bisphenol F] results in increased expression of RGMA mRNA (PMID 28628672)
- [INS protein co-treated with Dexamethasone co-treated with 1-Methyl-3-isobutylxanthine co-treated with Indomethacin co-treated with bisphenol F] results in increased expression of RGPD6 mRNA (PMID 28628672)
- [INS protein co-treated with Dexamethasone co-treated with 1-Methyl-3-isobutylxanthine co-treated with Indomethacin co-treated with bisphenol F] results in increased expression of RHOA mRNA (PMID 28628672)
- [INS protein co-treated with Dexamethasone co-treated with 1-Methyl-3-isobutylxanthine co-treated with Indomethacin co-treated with bisphenol F] results in increased expression of RIOK2 mRNA (PMID 28628672)
- [INS protein co-treated with Dexamethasone co-treated with 1-Methyl-3-isobutylxanthine co-treated with Indomethacin co-treated with bisphenol F] results in increased expression of RIOX1 mRNA (PMID 28628672)
- [INS protein co-treated with Dexamethasone co-treated with 1-Methyl-3-isobutylxanthine co-treated with Indomethacin co-treated with bisphenol F] results in increased expression of RMDN1 mRNA (PMID 28628672)
- [INS protein co-treated with Dexamethasone co-treated with 1-Methyl-3-isobutylxanthine co-treated with Indomethacin co-treated with bisphenol F] results in increased expression of RMI1 mRNA (PMID 28628672)
- [INS protein co-treated with Dexamethasone co-treated with 1-Methyl-3-isobutylxanthine co-treated with Indomethacin co-treated with bisphenol F] results in increased expression of RNF130 mRNA (PMID 28628672)
- [INS protein co-treated with Dexamethasone co-treated with 1-Methyl-3-isobutylxanthine co-treated with Indomethacin co-treated with bisphenol F] results in increased expression of RNF145 mRNA (PMID 28628672)
- [INS protein co-treated with Dexamethasone co-treated with 1-Methyl-3-isobutylxanthine co-treated with Indomethacin co-treated with bisphenol F] results in increased expression of RNF167 mRNA (PMID 28628672)
- [INS protein co-treated with Dexamethasone co-treated with 1-Methyl-3-isobutylxanthine co-treated with Indomethacin co-treated with bisphenol F] results in increased expression of RNF215 mRNA (PMID 28628672)
- [INS protein co-treated with Dexamethasone co-treated with 1-Methyl-3-isobutylxanthine co-treated with Indomethacin co-treated with bisphenol F] results in increased expression of RNF26 mRNA (PMID 28628672)
- [INS protein co-treated with Dexamethasone co-treated with 1-Methyl-3-isobutylxanthine co-treated with Indomethacin co-treated with bisphenol F] results in increased expression of ROCK2 mRNA (PMID 28628672)
- [INS protein co-treated with Dexamethasone co-treated with 1-Methyl-3-isobutylxanthine co-treated with Indomethacin co-treated with bisphenol F] results in increased expression of ROM1 mRNA (PMID 28628672)
- [INS protein co-treated with Dexamethasone co-treated with 1-Methyl-3-isobutylxanthine co-treated with Indomethacin co-treated with bisphenol F] results in increased expression of ROMO1 mRNA (PMID 28628672)
- [INS protein co-treated with Dexamethasone co-treated with 1-Methyl-3-isobutylxanthine co-treated with Indomethacin co-treated with bisphenol F] results in increased expression of ROR1 mRNA (PMID 28628672)
- [INS protein co-treated with Dexamethasone co-treated with 1-Methyl-3-isobutylxanthine co-treated with Indomethacin co-treated with bisphenol F] results in increased expression of RPA2 mRNA (PMID 28628672)
- [INS protein co-treated with Dexamethasone co-treated with 1-Methyl-3-isobutylxanthine co-treated with Indomethacin co-treated with bisphenol F] results in increased expression of RPH3AL mRNA (PMID 28628672)
- [INS protein co-treated with Dexamethasone co-treated with 1-Methyl-3-isobutylxanthine co-treated with Indomethacin co-treated with bisphenol F] results in increased expression of RPIA mRNA (PMID 28628672)
- [INS protein co-treated with Dexamethasone co-treated with 1-Methyl-3-isobutylxanthine co-treated with Indomethacin co-treated with bisphenol F] results in increased expression of RPL26L1 mRNA (PMID 28628672)
- [INS protein co-treated with Dexamethasone co-treated with 1-Methyl-3-isobutylxanthine co-treated with Indomethacin co-treated with bisphenol F] results in increased expression of RPL36A mRNA (PMID 28628672)
- [INS protein co-treated with Dexamethasone co-treated with 1-Methyl-3-isobutylxanthine co-treated with Indomethacin co-treated with bisphenol F] results in increased expression of RPN1 mRNA (PMID 28628672)
- [INS protein co-treated with Dexamethasone co-treated with 1-Methyl-3-isobutylxanthine co-treated with Indomethacin co-treated with bisphenol F] results in increased expression of RPP25L mRNA (PMID 28628672)
- [INS protein co-treated with Dexamethasone co-treated with 1-Methyl-3-isobutylxanthine co-treated with Indomethacin co-treated with bisphenol F] results in increased expression of RPRD1B mRNA (PMID 28628672)
- [INS protein co-treated with Dexamethasone co-treated with 1-Methyl-3-isobutylxanthine co-treated with Indomethacin co-treated with bisphenol F] results in increased expression of RPS14 mRNA (PMID 28628672)
- [INS protein co-treated with Dexamethasone co-treated with 1-Methyl-3-isobutylxanthine co-treated with Indomethacin co-treated with bisphenol F] results in increased expression of RPS17 mRNA (PMID 28628672)
